Erp44 (MGI:MGI:1923549)
GO-CAM causal activity model. Organism: Mus musculus.

Annotated activities:
- Erp44 acts causally upstream of or within response to unfolded protein [sequence orthology: PMID 11847130]
- Erp44 has protein binding; input C1ql4 [physical interaction: PMID 23449976]
- Erp44 has protein binding; input Rabl2; occurs in testis [physical interaction: PMID 23055941]
Other statements:
- Erp44 (located in cell surface (part of platelet)) [direct assay: PMID 19995400]
- Erp44 (located in cell surface) [sequence orthology: GO_REF:0000008]
- Erp44 (located in endoplasmic reticulum lumen) [sequence orthology: PMID 11847130]